The Phagocyte (gp91phox) NADPH Oxidase Family (TC 5.B.1)
========================================================

Transporter Classification Database family. Class 5: Transmembrane Electron Carriers; subclass 5.B: Transmembrane 1-electron transfer carriers. Superfamily: Calmodulin/Calcineurin/KChIP (CaCa) Superfamily.

The human phagocyte cytochrome b558 is a heterodimeric complex consisting of a heavy (β) chain (gp91phox) and a light (α) chain (p22phox) as well as several auxiliary subunits (Geisz and Leto, 2004). The β-chain is a glycoprotein of 570 amino acyl residues called gp91phox, the product of the X-linked chronic granulomatous disease gene. The protein bears (1) the heme-binding site in its N-terminal 280 residues, and (2) an FAD binding site (residues 338-344) as part of the C-terminal NADPH oxidase domain. The N-terminal domain has 6 putative transmembrane spanners (TMSs) and is the cytochrome binding site. It has been reported to catalyze efflux of protons through an H+ channel that acts as a charge compensation pathway for the electrogenic generation of the superoxide radical, O2&149;-. The proposal that (gp91phox) has H+ channel activity has been effectively disputed and is now in doubt (DeCoursey 2003; DeCoursey et al. 2002, 2001, Morgan et al. 2002, 2007). Further, the voltage-gated proton channel (TC# 1.A.51) is expressed on phagosomes (Okochi et al., 2009 ). As a result, this family has been removed from class 1.A where it previously assumed the TC#1.A.20. gp91phox is the terminal component of a respiratory chain that transfers single electrons from cytoplasmic NADPH to O2 on the external side of the plasma membrane generating superoxide. Its activity is electrogenic, causing depolarization of the membrane potential, negative inside. Four histidines, two in TMS3 (his-101 and his-115) and two in TMS5 (his-209 and his-222), are known to ligand heme (Biberstine-Kinkade et al. 2001). p22phox (the α-chain) is not homologous to anything else in the databases and may not have catalytic activity.

The activity of gp91phox is accompanied by a fall in the internal pH. Efflux of H+ through a channel would be expected to provide charge compensation, preventing a large fall in the internal pH. In the presence of arachidonic acid, the direction of H+ flux is dictated by the pmf. The oxidase interacts with various cytosolic proteins that may regulate its activity. Differential cell surface expression of Nox1, Nox2 and Nox5 (for example) is accomplished via two pathways, a Sar1 (small GTPase)-dependent pathway and a Sar-independent pathway (Kiyohara et al. 2018). gp91phox is homologous throughout its length to proteins from animals, slime molds, plants, fungi and bacteria. There are seven homologues in humans (Nox1-5 and Duox1 and 2). Homologues in all organisms form six phylogenetic clusters (Kimball and Saier, 2002). These include mitogenic oxidases of animals, the so-called respiratory burst oxidase proteins of plants, and the ferric reductases of yeast and plants. In all cases, electrons are probably transferred across the membrane (from in to out) forming superoxide. Sixteen homologues of the Phox family have been sequenced from A. thaliana. Homologues are also found in C. elegans and D. melanogaster. Duox enzyme activities in epithelia are inhibited by compounds that block Hv1, but inhibition occurs through Hv1-independent mechanisms, supporting the idea that Hv1 is not required for Duox activity (Gattas et al. 2019).

The overall electron transfer reaction catalyzed by gp91phox and some of its homologues is: 1. electron (in) → electron (out) 2. O2 (out) + electron (in) → O2- (superoxide) (out)